Type: protein
Organism: Homo sapiens

Targets:
- [this protein] is a component of MYOD/E2-2 (complex). PMID 16847330
- [this protein] increases the expression of ABCB1 by transcriptional regulation (indirect). PMID 20459685
- [this protein] increases the expression of CCND1 by transcriptional regulation (indirect). PMID 20459685
- [this protein] increases the expression of CNTNAP2 by transcriptional regulation (indirect). PMID 22777675
- [this protein] increases the expression of MYC by transcriptional regulation. PMID 18852287
- [this protein] increases the expression of NRXN1 by transcriptional regulation (indirect). PMID 22777675
- [this protein] increases the expression of SOX9 by transcriptional regulation (indirect). PMID 15240568
- [this protein] increases the expression of SSTR2 by transcriptional regulation. PMID 10207097

Regulator: TCF4
Identifier: P15884
Protein name: Transcription factor 4